Acetylcysteine (part 1 of 23)
Homo sapiens, Comparative Toxicogenomics Database, MeSH D000111

Acetylcysteine results in decreased expression of mRNA:
- ABCG1, AIMP1, ART4, BPGM, BTG1, CDH13, COL4A1, CPE, CRADD, EFNB2, FGF2, FILIP1L, GBP1, GJA4, GULP1, HTATIP2, ID2, IL10RB, IL27RA, ITGAV, JAG1, MOAP1, NEDD9, NR3C1, OGA, PDLIM5, PLAU, PTGS2, RHOBTB1, SELE, TANK, TNFSF10, TSPAN6, TXNL1, ZMYM2 (PMID 16084531)
- CCL20, DEFB4A, IL1B, TLR2, TLR4, TNF (PMID 22385246)
- IL6, POSTN, TGFB1, TNC (PMID 32947957)
- COL1A1, COL1A2 (PMID 11710721)
- CXCL8 (PMID 21920952)
- VEGFA (PMID 18930813)

Acetylcysteine results in increased expression of protein:
- GSDMD, IL1B, NLRP3, PYCARD (PMID 36646296)
- AHR, CYP1A1, NFE2L2 (PMID 35123993)
- ATF4, DDIT3, HSPA5 (PMID 19722195)
- CHEK2, H2AX, PRKDC (PMID 31715134)
- FLT1, KDR (PMID 17992120)
- NDUFB6, NDUFS7 (PMID 19523936)
- BAX (PMID 11166918)
- CASP9 (PMID 37209937)
- CAT (PMID 16169029)
- CCN1 (PMID 21055460)
- CDH1 (PMID 34687772)
- ENG (PMID 32947957)
- KL (PMID 21389697)
- MAP1LC3B (PMID 34580807)
- SOD2 (PMID 7476933)
- TERT (PMID 30851366)
- TP53 (PMID 31433961)
- UBA7 (PMID 25649257)

Acetylcysteine results in increased expression of mRNA:
- ATP2A2, DDIT3, DNAJB9, DUSP4, HERPUD1, HK2, PIGA, PIM2, SLC39A14, UGDH, ZFP36L2 (PMID 16084531)
- CCN1 (PMID 21055460)
- DSPP (PMID 20951298)
- ENG (PMID 32947957)
- MGMT (PMID 16950796)
- NFE2L2 (PMID 35430258)
- NLRP3 (PMID 24885895)
- SOD2 (PMID 7476933)

Acetylcysteine results in decreased expression of protein:
- BCL2, CXCL1 (PMID 17395010)
- SNAI1, VIM (PMID 34687772)
- BAX (PMID 19376147)
- CYCS (PMID 35123993)
- SP1 (PMID 18556457)
- TNF (PMID 9721806)
- TNFRSF10B (PMID 34599545)
- TXN (PMID 17959236)

Acetylcysteine results in decreased activity of protein:
- CHUK, IKBKB (PMID 17395010)
- CAT (PMID 24577230)
- FOS (PMID 14623829)
- IL24 (PMID 14678967)
- JUN (PMID 8797811)
- MGMT (PMID 16950796)
- MMP9 (PMID 18930813)
- TP53 (PMID 15059885)

Acetylcysteine results in decreased phosphorylation of protein:
- ERN1, SMAD3 (PMID 34687772)
- MAPK1, MAPK3 (PMID 12690112)
- MAPK8, MAPK9 (PMID 24735948)
- SMAD1, SMAD2 (PMID 32947957)
- STAT3 (PMID 29894800)

Acetylcysteine results in increased activity of protein:
- GRM2, GRM3, GRM5 (PMID 19136971)
- CASP3 (PMID 28063998)
- CASP9 (PMID 38748041)
- RELA (PMID 7491977)

Acetylcysteine results in decreased expression of protein modified form:
- CASP7, PARP1 (PMID 31433961)
- TGFB1 (PMID 32947957)

Acetylcysteine results in decreased secretion of protein:
- ANGPT1 (PMID 19622383)
- VEGFA (PMID 17992120)

Acetylcysteine results in increased phosphorylation of protein:
- ATM (PMID 31715134)
- RELA (PMID 36646296)

Acetylcysteine results in increased cleavage of protein:
- CASP1 (PMID 36646296)
- CASP3 (PMID 19722195)

Acetylcysteine results in increased expression of protein modified form:
- CASP9 (PMID 31433961)
- MAP1LC3B (PMID 34580807)

Acetylcysteine affects the localization of protein mutant form:
- ATXN1 (PMID 12893416)

Acetylcysteine results in decreased susceptibility to protein modified form:
- B2M (PMID 21864514)

Acetylcysteine results in decreased expression of:
- CAV1 (PMID 21148404)

Acetylcysteine affects the activity of protein:
- HMOX1 (PMID 12690112)

Acetylcysteine affects the expression of:
- ICAM1 (PMID 11736926)

Acetylcysteine affects the localization of protein:
- NFE2L2 (PMID 22564156)

Acetylcysteine results in decreased degradation of protein:
- NFKBIA (PMID 15949477)

Acetylcysteine results in increased glutathionylation of protein:
- RELA (PMID 20116392)

Acetylcysteine results in decreased susceptibility to protein:
- TNFSF10 (PMID 20971099)

Acetylcysteine results in increased splicing of mRNA:
- XBP1 (PMID 19722195)

Interactions in context:
- Acetylcysteine inhibits the reaction [sodium arsenite results in decreased expression of ABCA1 mRNA] (PMID 31150806)
- Acetylcysteine inhibits the reaction [sodium arsenite results in decreased expression of ABCA1 protein] (PMID 31150806)
- Acetylcysteine inhibits the reaction [sodium arsenite results in increased methylation of ABCA1 promoter] (PMID 31150806)
- Acetylcysteine inhibits the reaction [sodium arsenite results in decreased expression of ABCA5 mRNA] (PMID 31004932)
- Acetylcysteine affects the reaction [[gambogic acid affects the reaction [ABCB1 protein affects the susceptibility to Doxorubicin]] which affects the cleavage of CASP7 protein] (PMID 25824409)
- Acetylcysteine affects the reaction [[gambogic acid affects the reaction [ABCB1 protein affects the susceptibility to Doxorubicin]] which affects the cleavage of PARP1 protein] (PMID 25824409)
- Acetylcysteine inhibits the reaction [3',4',7-trihydroxyisoflavone results in decreased expression of ABCB1 mRNA] (PMID 22914566)
- Acetylcysteine inhibits the reaction [formononetin results in increased expression of ABCB1 mRNA] (PMID 23867903)
- Acetylcysteine inhibits the reaction [3',4',7-trihydroxyisoflavone results in decreased expression of ABCC1 mRNA] (PMID 22914566)
- Acetylcysteine inhibits the reaction [formononetin results in decreased expression of ABCC1 mRNA] (PMID 23867903)
- Acetylcysteine inhibits the reaction [Sulindac results in increased expression of ABCC1 protein] (PMID 11820781)
- Acetylcysteine promotes the reaction [ABCC1 protein results in decreased susceptibility to Doxorubicin] (PMID 15473893)
- Buthionine Sulfoximine analog inhibits the reaction [Acetylcysteine promotes the reaction [ABCC1 protein results in decreased susceptibility to Doxorubicin]] (PMID 15473893)
- Acetylcysteine inhibits the reaction [3',4',7-trihydroxyisoflavone results in decreased expression of ABCC2 mRNA] (PMID 22914566)
- Acetylcysteine inhibits the reaction [formononetin results in decreased expression of ABCC2 mRNA] (PMID 23867903)
- Acetylcysteine inhibits the reaction [Sulindac results in increased expression of ABCC3 protein] (PMID 11820781)
- Acetylcysteine inhibits the reaction [27-hydroxycholesterol results in increased expression of ACTA2 protein] (PMID 33131013)
- Acetylcysteine inhibits the reaction [TGFB1 protein results in increased expression of ACTA2 protein] (PMID 16757516)
- Acetylcysteine inhibits the reaction [necrostatin-1 results in increased expression of ADAM17 mRNA] (PMID 37422542)
- Acetylcysteine inhibits the reaction [necrostatin-1 results in increased expression of ADAM17 protein] (PMID 37422542)
- Acetylcysteine inhibits the reaction [Particulate Matter results in increased expression of ADAM33 mRNA] (PMID 29753051)
- Acetylcysteine inhibits the reaction [hydroquinone results in increased expression of AHR protein] (PMID 35123993)
- Acetylcysteine inhibits the reaction [[Vehicle Emissions results in increased abundance of Particulate Matter] which results in increased expression of and affects the localization of AHR protein] (PMID 31551408)
- Acetylcysteine promotes the reaction [AHR protein binds to CDKN1A enhancer] (PMID 18022818)
- Acetylcysteine promotes the reaction [AHR protein binds to CDKN1B enhancer] (PMID 18022818)
- Acetylcysteine inhibits the reaction [1,12-benzoperylene results in increased expression of AIFM1 protein] (PMID 31518672)
- Acetylcysteine inhibits the reaction [2'-(4-chlorophenyl)-3-(4-chlorophenylidene)-5,10-dimethyl-12-methylene-decahydro-1,2-(1',3'-dioxocyclopenta(c))azuleno(4,5-b)furan-4,11-dione affects the localization of AIFM1 protein] (PMID 21741372)
- Acetylcysteine inhibits the reaction [Arsenic Trioxide affects the localization of AIFM1 protein] (PMID 18412143)
- Acetylcysteine inhibits the reaction [perfosfamide results in increased localization of AIFM1 protein] (PMID 18034189)
- Acetylcysteine inhibits the reaction [Tosylphenylalanyl Chloromethyl Ketone affects the localization of AIFM1 protein] (PMID 19679660)
- Acetylcysteine inhibits the reaction [[Zinc Sulfate co-treated with prolinedithiocarbamate] affects the localization of AIFM1 protein] (PMID 18951928)
- Acetylcysteine inhibits the reaction [cadmium acetate results in increased expression of AKR1C3 protein] (PMID 21787718)
- Acetylcysteine inhibits the reaction [SOD2 protein affects the expression of AKR1C3 mRNA] (PMID 18829485)
- 2-(4-morpholinyl)-8-phenyl-4H-1-benzopyran-4-one inhibits the reaction [Acetylcysteine results in increased activity of and results in increased phosphorylation of AKT1 protein] (PMID 21055460)
- [Acetylcysteine co-treated with Hydrogen Peroxide] results in increased phosphorylation of AKT1 protein (PMID 31157476)
- Acetylcysteine inhibits the reaction [1,4-naphthoquinone analog results in decreased phosphorylation of AKT1 protein] (PMID 30871965)
- Acetylcysteine inhibits the reaction [2',4'-dihydroxy-6'-methoxy-3',5'-dimethylchalcone results in decreased phosphorylation of AKT1 protein] (PMID 38521250)
- Acetylcysteine inhibits the reaction [Arsenic analog results in increased phosphorylation of and affects the localization of AKT1 protein] (PMID 24582688)
- Acetylcysteine inhibits the reaction [arsenic trichloride results in increased phosphorylation of AKT1 protein] (PMID 25944616)
- Acetylcysteine inhibits the reaction [Arsenic Trioxide results in decreased activity of AKT1 protein] (PMID 12168106)
- Acetylcysteine inhibits the reaction [Arsenic Trioxide results in decreased phosphorylation of AKT1 protein] (PMID 32305283)
- Acetylcysteine inhibits the reaction [butein results in decreased phosphorylation of AKT1 protein] (PMID 35130734)
- Acetylcysteine inhibits the reaction [Butyric Acid results in decreased phosphorylation of AKT1 protein] (PMID 28600122)
- Acetylcysteine inhibits the reaction [cadmium acetate results in increased phosphorylation of AKT1 protein] (PMID 21787718)
- Acetylcysteine inhibits the reaction [Cadmium results in increased phosphorylation of AKT1 protein] (PMID 26514923)
- Acetylcysteine inhibits the reaction [Cannabidiol results in decreased phosphorylation of AKT1 protein] (PMID 36810933)
- Acetylcysteine inhibits the reaction [celastrol methyl ester results in decreased phosphorylation of AKT1 protein] (PMID 38848824)
- Acetylcysteine inhibits the reaction [cholix toxin, Vibrio cholerae results in increased phosphorylation of AKT1 protein] (PMID 28087840)
- Acetylcysteine inhibits the reaction [cucurbitacin E affects the phosphorylation of AKT1 protein] (PMID 27106530)
- Acetylcysteine inhibits the reaction [cyadox results in increased phosphorylation of AKT1 protein] (PMID 30265530)
- Acetylcysteine inhibits the reaction [Daunorubicin results in decreased phosphorylation of AKT1 protein] (PMID 34963561)
- Acetylcysteine inhibits the reaction [Deuterium Oxide results in decreased phosphorylation of AKT1 protein] (PMID 37751786)
- Acetylcysteine inhibits the reaction [diallyl trisulfide results in increased phosphorylation of AKT1 protein] (PMID 24489685)
- Acetylcysteine inhibits the reaction [Diethylhexyl Phthalate results in increased phosphorylation of AKT1 protein] (PMID 28065941)
- Acetylcysteine inhibits the reaction [divinyl sulfone analog results in decreased phosphorylation of AKT1 protein] (PMID 24875536)
- Acetylcysteine inhibits the reaction [Estradiol results in increased phosphorylation of AKT1 protein] (PMID 23000059)
- Acetylcysteine inhibits the reaction [Fingolimod Hydrochloride results in decreased phosphorylation of AKT1 protein] (PMID 25939952)
- Acetylcysteine inhibits the reaction [ginsenoside Rk1 results in decreased phosphorylation of AKT1 protein] (PMID 30797898)
- Acetylcysteine inhibits the reaction [hydroquinone results in decreased phosphorylation of AKT1 protein] (PMID 37148176)
- Acetylcysteine inhibits the reaction [Morpholines analog results in decreased phosphorylation of AKT1 protein] (PMID 24875536)
- Acetylcysteine inhibits the reaction [morusin results in decreased phosphorylation of AKT1 protein] (PMID 33035517)
- Acetylcysteine inhibits the reaction [N-arachidonoylalanine results in decreased phosphorylation of AKT1 protein] (PMID 27411387)
- Acetylcysteine inhibits the reaction [oenothein B results in decreased phosphorylation of AKT1 protein] (PMID 30452899)
- Acetylcysteine inhibits the reaction [Oligopeptides analog results in decreased phosphorylation of AKT1 protein] (PMID 24875536)
- Acetylcysteine inhibits the reaction [oxophenylarsine results in decreased phosphorylation of AKT1 protein] (PMID 38865859)
- Acetylcysteine inhibits the reaction [Particulate Matter results in increased phosphorylation of AKT1 protein] (PMID 22867088, 26942697, 32745510)
- Acetylcysteine inhibits the reaction [Patulin results in decreased phosphorylation of AKT1 protein] (PMID 29604266)
- Acetylcysteine inhibits the reaction [sodium arsenite results in increased phosphorylation of AKT1 protein] (PMID 12614848)
- Acetylcysteine inhibits the reaction [sodium arsenite results in increased phosphorylation of and results in increased activity of AKT1 protein] (PMID 39490166)
- Acetylcysteine inhibits the reaction [synaptamide results in decreased phosphorylation of AKT1 protein] (PMID 27411387)
- Acetylcysteine inhibits the reaction [titanium dioxide results in increased phosphorylation of AKT1 protein] (PMID 31068539)
- Acetylcysteine inhibits the reaction [tubocapsenolide A results in increased degradation of AKT1 protein] (PMID 18442981)
- Acetylcysteine inhibits the reaction [Vehicle Emissions results in increased phosphorylation of AKT1 protein] (PMID 22867088)
- Acetylcysteine results in increased activity of and results in increased phosphorylation of AKT1 protein (PMID 21055460)
- Acetylcysteine inhibits the reaction [Deuterium Oxide results in decreased phosphorylation of AKT2 protein] (PMID 37751786)
- Acetylcysteine inhibits the reaction [Deuterium Oxide results in decreased phosphorylation of AKT3 protein] (PMID 37751786)
- Acetylcysteine inhibits the reaction [Nitroglycerin results in decreased activity of ALDH2 protein] (PMID 17585900)
- Acetylcysteine affects the phosphorylation of and affects the activity of ALK protein mutant form (PMID 19503098)
- Acetylcysteine inhibits the reaction [sodium arsenite results in increased expression of ALKBH5 mRNA] (PMID 31004932)
- Acetylcysteine inhibits the reaction [SOD2 protein affects the expression of AMACR mRNA] (PMID 18829485)
- Acetylcysteine inhibits the reaction [Cadmium Chloride results in decreased secretion of ANG protein] (PMID 26138014)
- Acetylcysteine inhibits the reaction [Sodium Fluoride results in increased expression of ANXA5 protein] (PMID 22093110)
- Acetylcysteine inhibits the reaction [Tin Fluorides results in increased expression of ANXA5 protein] (PMID 22093110)
- Acetylcysteine inhibits the reaction [Methylmercury Compounds results in increased expression of APAF1 protein] (PMID 35396826)
- Acetylcysteine inhibits the reaction [naringin results in decreased expression of APAF1 protein] (PMID 39056589)
- Acetylcysteine inhibits the reaction [Hypochlorous Acid results in increased expression of APEX1 protein] (PMID 12231548)
- Acetylcysteine inhibits the reaction [APP protein affects the localization of RELA protein] (PMID 28004443)
- Acetylcysteine inhibits the reaction [APP protein results in increased activity of MAPK14 protein] (PMID 12684028)
- Acetylcysteine inhibits the reaction [APP protein results in increased activity of MAPK8 protein] (PMID 12684028)
- Acetylcysteine inhibits the reaction [APP protein results in increased expression of and results in increased cleavage of CASP1 protein] (PMID 28004443)
- Acetylcysteine inhibits the reaction [APP protein results in increased expression of and results in increased cleavage of IL1B protein] (PMID 28004443)
- Acetylcysteine inhibits the reaction [APP protein results in increased expression of NLRP3 protein] (PMID 28004443)
- Acetylcysteine inhibits the reaction [SOD2 protein affects the activity of AR protein] (PMID 18829485)
- Acetylcysteine inhibits the reaction [Sodium Selenite results in decreased expression of AR mRNA] (PMID 16928829)
- Acetylcysteine inhibits the reaction [Sodium Selenite results in decreased expression of AR protein] (PMID 16928829)
- Acetylcysteine inhibits the reaction [Curcumin results in increased degradation of ARNT protein] (PMID 16880289)
- Acetylcysteine inhibits the reaction [2-aminodiphenyl results in increased phosphorylation of ATF2 protein] (PMID 22288910)
- Acetylcysteine inhibits the reaction [Acrylamide results in increased expression of ATF4 protein] (PMID 27634458)
- Acetylcysteine inhibits the reaction [bisphenol A results in increased expression of ATF4 protein] (PMID 37944787)
- Acetylcysteine inhibits the reaction [bisphenol S results in increased expression of ATF4 protein] (PMID 37944787)
- Acetylcysteine inhibits the reaction [[Cadmium Chloride results in increased abundance of Cadmium] which results in increased expression of ATF4 protein] (PMID 37300854)
- Acetylcysteine inhibits the reaction [fangchinoline results in increased expression of ATF4 protein] (PMID 28754437)
- Acetylcysteine inhibits the reaction [Glucose results in increased expression of ATF4 protein] (PMID 39579577)
- Acetylcysteine inhibits the reaction [scutebarbatine A results in increased expression of ATF4 protein] (PMID 37072049)
- Acetylcysteine inhibits the reaction [sodium arsenite results in increased expression of ATF4 protein] (PMID 15788408, 32506763)
- Acetylcysteine inhibits the reaction [Tobacco Smoke Pollution analog results in increased expression of ATF4 protein] (PMID 25568320)
- Acetylcysteine inhibits the reaction [tris(1,3-dichloro-2-propyl)phosphate results in increased expression of ATF4 protein] (PMID 27816613)
- Acetylcysteine inhibits the reaction [withaferin A results in increased expression of ATF4 protein] (PMID 21266191)
- ginsenoside Rg3 promotes the reaction [Acetylcysteine inhibits the reaction [Glucose results in increased expression of ATF4 protein]] (PMID 39579577)
- Acetylcysteine inhibits the reaction [hydroquinone results in decreased expression of ATF6 protein] (PMID 37148176)
- Acetylcysteine inhibits the reaction [Sodium Selenite results in increased expression of ATF6 protein] (PMID 34520753)
- Acetylcysteine results in increased metabolism of and results in increased activity of ATF6 protein (PMID 19722195)
- Acetylcysteine inhibits the reaction [Acrolein results in increased expression of ATG12 protein] (PMID 30205151)
- Acetylcysteine inhibits the reaction [Arsenic Trioxide results in increased expression of ATG12 mRNA] (PMID 29307831)
- Acetylcysteine inhibits the reaction [bisphenol A results in increased expression of ATG12 mRNA] (PMID 34439521)
- Acetylcysteine inhibits the reaction [Tobacco Smoke Pollution results in increased expression of ATG12 mRNA] (PMID 33146789)
- Acetylcysteine inhibits the reaction [Vorinostat promotes the reaction [ATG5 protein binds to ATG12 protein]] (PMID 20543569)
- Acetylcysteine inhibits the reaction [bisphenol A results in increased expression of ATG14 mRNA] (PMID 34439521)
- Acetylcysteine inhibits the reaction [Acrolein results in increased expression of ATG16L1 protein] (PMID 30205151)
- Acetylcysteine inhibits the reaction [Tobacco Smoke Pollution results in increased expression of ATG16L2 mRNA] (PMID 33146789)
- Acetylcysteine inhibits the reaction [Cadmium Chloride results in increased expression of ATG4A protein] (PMID 29179951)
- Acetylcysteine inhibits the reaction [Acrolein results in increased expression of ATG5 protein] (PMID 30205151)
- Acetylcysteine inhibits the reaction [Arsenic Trioxide results in increased expression of ATG5 mRNA] (PMID 29307831)
- Acetylcysteine inhibits the reaction [Butyric Acid results in increased expression of ATG5 protein] (PMID 28600122)
- Acetylcysteine inhibits the reaction [Tobacco Smoke Pollution results in increased expression of ATG5 mRNA] (PMID 33146789)
- Acetylcysteine inhibits the reaction [Acrolein results in increased expression of ATG7 protein] (PMID 30205151)
- Acetylcysteine inhibits the reaction [Apigenin results in increased expression of ATG7 protein] (PMID 29247770)
- Acetylcysteine inhibits the reaction [Arsenic Trioxide results in increased expression of ATG7 mRNA] (PMID 29307831)
- Acetylcysteine inhibits the reaction [[Cadmium Chloride results in increased abundance of Cadmium] which results in increased expression of ATG7 mRNA] (PMID 31319114)
- [Chloroquine co-treated with Acetylcysteine] results in decreased expression of ATG9A mRNA (PMID 39701484)
- Acetylcysteine inhibits the reaction [2,3,5-trichloro-6-phenyl-(1,4)benzoquinone results in increased expression of ATM protein] (PMID 26451628)
- Acetylcysteine inhibits the reaction [Aristolochic Acids results in increased expression of ATM protein modified form] (PMID 24792323)
- Acetylcysteine inhibits the reaction [ATM protein promotes the reaction [Doxorubicin results in increased activity of TP53 protein]] (PMID 15489221)
- Acetylcysteine inhibits the reaction [dorsomorphin results in increased phosphorylation of ATM protein] (PMID 23274516)
- Acetylcysteine inhibits the reaction [Doxorubicin promotes the reaction [ATM protein results in increased phosphorylation of CHEK1 protein]] (PMID 15489221)
- Acetylcysteine inhibits the reaction [Doxorubicin promotes the reaction [ATM protein results in increased phosphorylation of CHEK2 protein]] (PMID 15489221)
- Acetylcysteine inhibits the reaction [Doxorubicin promotes the reaction [ATM protein results in increased phosphorylation of NBN protein]] (PMID 15489221)
- Acetylcysteine inhibits the reaction [Doxorubicin promotes the reaction [ATM protein results in increased phosphorylation of SMC1A protein]] (PMID 15489221)
- Acetylcysteine inhibits the reaction [Doxorubicin promotes the reaction [ATM protein results in increased phosphorylation of TP53 protein]] (PMID 15489221)
- Acetylcysteine inhibits the reaction [Doxorubicin results in increased phosphorylation of ATM protein] (PMID 15489221)
- Acetylcysteine inhibits the reaction [polyhexamethyleneguanidine results in increased phosphorylation of ATM protein] (PMID 31168028)
- Acetylcysteine inhibits the reaction [usnic acid results in increased phosphorylation of ATM protein] (PMID 31715134)
- Acetylcysteine inhibits the reaction [Arsenic Trioxide results in increased expression of ATP6V0D1 mRNA] (PMID 29307831)
- Acetylcysteine inhibits the reaction [[Cadmium Chloride results in increased abundance of Cadmium] which results in increased expression of ATP6V0D1 mRNA] (PMID 31319114)
- Acetylcysteine inhibits the reaction [2,3,5-trichloro-6-phenyl-(1,4)benzoquinone results in increased expression of ATR protein] (PMID 26451628)
- Acetylcysteine inhibits the reaction [Hydrogen Peroxide affects the localization of ATXN1 protein mutant form] (PMID 12893416)
- Acetylcysteine inhibits the reaction [tert-Butylhydroperoxide affects the localization of ATXN1 protein mutant form] (PMID 12893416)
- Acetylcysteine inhibits the reaction [Hydrogen Peroxide affects the localization of AURKB protein] (PMID 28343997)
- Acetylcysteine inhibits the reaction [B2M protein modified form results in increased abundance of Reactive Oxygen Species] (PMID 21864514)
- Acetylcysteine inhibits the reaction [alpha-pyrrolidinononanophenone analog results in increased expression of BACH1 protein] (PMID 38040126)
- Acetylcysteine inhibits the reaction [Arsenic Trioxide affects the localization of BACH1 protein] (PMID 19350554)
- Acetylcysteine inhibits the reaction [cordycepin results in increased expression of BAD protein] (PMID 21310227)
- Acetylcysteine inhibits the reaction [nickel acetate results in increased expression of BAD protein] (PMID 22245127)
- Acetylcysteine inhibits the reaction [elesclomol results in increased expression of BAG3 mRNA] (PMID 18723479)
- Acetylcysteine inhibits the reaction [Cadmium results in increased expression of BAK1] (PMID 23339468)
- 4-phenylbutyric acid promotes the reaction [Acetylcysteine inhibits the reaction [tris(1,3-dichloro-2-propyl)phosphate results in increased expression of BAX protein]] (PMID 27816613)
- Acetylcysteine inhibits the reaction [3-(2-hydroxy-4-(1,1-dimethylheptyl)phenyl)-4-(3-hydroxypropyl)cyclohexanol results in increased expression of BAX protein] (PMID 32540572)
- Acetylcysteine inhibits the reaction [3-oxo-29-noroleana-1,9(11),12-trien-2,20-dicarbonitrile results in increased expression of BAX protein] (PMID 24036456)
- Acetylcysteine inhibits the reaction [Acetaminophen results in increased expression of BAX mRNA] (PMID 33971260)
- Acetylcysteine inhibits the reaction [Acrylonitrile results in increased expression of BAX protein] (PMID 20981856)
- Acetylcysteine inhibits the reaction [Antimycin A results in increased expression of BAX mRNA] (PMID 35430258)
- Acetylcysteine inhibits the reaction [Arsenic Trioxide affects the localization of BAX protein] (PMID 18412143)
- Acetylcysteine inhibits the reaction [[Arsenic Trioxide co-treated with phytosphingosine] results in increased localization of BAX protein] (PMID 17237268)
- Acetylcysteine inhibits the reaction [Arsenic Trioxide results in increased expression of BAX protein] (PMID 26772155)
- Acetylcysteine inhibits the reaction [Arsenic Trioxide results in increased localization of BAX protein] (PMID 15735709)
- Acetylcysteine inhibits the reaction [[Berberine co-treated with Cisplatin] results in increased expression of BAX protein] (PMID 36070022)
- Acetylcysteine inhibits the reaction [cadmium acetate results in increased cleavage of BAX protein] (PMID 16169029)
- Acetylcysteine inhibits the reaction [[Cadmium Chloride co-treated with Buthionine Sulfoximine] results in decreased expression of BAX protein] (PMID 11341981)
- Acetylcysteine inhibits the reaction [[Cadmium Chloride results in increased abundance of Cadmium] which results in increased expression of BAX protein] (PMID 35413622)
- Acetylcysteine inhibits the reaction [chromium tripicolinate results in increased expression of BAX protein] (PMID 19376147)
- Acetylcysteine inhibits the reaction [Cisplatin results in increased expression of and results in increased activity of BAX protein] (PMID 17574045)
- Acetylcysteine inhibits the reaction [Cisplatin results in increased expression of BAX protein] (PMID 15496615)
- Acetylcysteine inhibits the reaction [cordycepin results in increased expression of BAX protein] (PMID 21310227)
- Acetylcysteine inhibits the reaction [cypermethrin results in increased expression of BAX mRNA] (PMID 29945211)
- Acetylcysteine inhibits the reaction [Doxorubicin results in increased expression of BAX protein] (PMID 17542780)
- Acetylcysteine inhibits the reaction [Fenbendazole analog results in increased expression of BAX protein] (PMID 35569513)
- Acetylcysteine inhibits the reaction [Fenbendazole results in increased expression of BAX protein] (PMID 35569513)
- Acetylcysteine inhibits the reaction [gingerol results in increased expression of BAX protein] (PMID 25034532)
- Acetylcysteine inhibits the reaction [ginsenoside Rk1 results in increased expression of BAX protein] (PMID 30797898)
- Acetylcysteine inhibits the reaction [glabridin results in increased expression of BAX protein] (PMID 36029289)
- Acetylcysteine inhibits the reaction [Hydrogen Peroxide results in increased expression of BAX protein] (PMID 31313457)
- Acetylcysteine inhibits the reaction [hydroquinone results in increased expression of BAX protein] (PMID 37148176)
- Acetylcysteine inhibits the reaction [Malathion results in increased expression of BAX protein] (PMID 30769050)
- Acetylcysteine inhibits the reaction [naringin results in increased expression of BAX protein] (PMID 39056589)
- Acetylcysteine inhibits the reaction [nickel acetate results in increased expression of BAX protein] (PMID 22245127)
- Acetylcysteine inhibits the reaction [ochratoxin A results in increased expression of BAX protein] (PMID 38812125)
- Acetylcysteine inhibits the reaction [Paraquat results in increased expression of BAX mRNA] (PMID 32527420)
- Acetylcysteine inhibits the reaction [perfosfamide affects the folding of BAX protein] (PMID 18034189)
- Acetylcysteine inhibits the reaction [perfosfamide results in increased localization of BAX] (PMID 18034189)
- Acetylcysteine inhibits the reaction [Polystyrenes analog results in increased expression of BAX protein] (PMID 37084995)
- Acetylcysteine inhibits the reaction [Propofol results in increased expression of BAX protein] (PMID 28804952)
- Acetylcysteine inhibits the reaction [Resveratrol promotes the reaction [Arsenic Trioxide results in increased expression of BAX protein]] (PMID 26772155)
- Acetylcysteine inhibits the reaction [surfactin peptide results in increased expression of BAX protein] (PMID 19954742)
- Acetylcysteine inhibits the reaction [tert-butyl-2-(4,5-dihydrogen-4,4,5,5-tetramethyl-3-O-1H-imidazole-3-cationic-1-oxyl-2-pyrrolidine-1-carboxylic ester) affects the expression of BAX protein] (PMID 22704995)
- Acetylcysteine inhibits the reaction [TNFSF10 protein results in increased expression of BAX protein] (PMID 23711929)
- Acetylcysteine inhibits the reaction [tomentosin results in increased expression of BAX protein] (PMID 30917517)
- Acetylcysteine inhibits the reaction [tris(1,3-dichloro-2-propyl)phosphate results in increased expression of BAX protein] (PMID 27816613)
